Relations of Homo sapiens KLRA1P in Comparative Toxicogenomics Database, through Pathway Commons
Gene-to-gene relations here were derived automatically, often by joining two papers through a shared chemical. They need not mean that one gene acts on the other.

KLRA1P is affected by (-)-epigallocatechin 3-gallate [PMID 22079256]; 2,3,7,8-tetrachlorodibenzodioxine [PMID 21296121]; CGP 52608 [PMID 28238834]; all-trans-retinoic acid [PMID 33167477]; bisphenol A [PMID 31715268]; butanal [PMID 26079696]; cyclosporin A [PMID 27989131]; perfluorooctane-1-sulfonic acid [PMID 27153767]; potassium chromate [PMID 22079256]; sunitinib [PMID 31533062].
KLRA1P is in a complex with RORA.